Reaction: diphosphate + AMP + Malonyl-acyl-carrierprotein- = ATP + malonate + ACP
Not balanced or not checked.
Compounds:
- diphosphate (MNXM11; chebi:33019), HO7P2, charge -3, SMILES [H]OP(=O)([O-])OP(=O)([O-])[O-]
- AMP (MNXM728294; chebi:456215), C10H12N5O7P, charge -2, SMILES NC1=NC=NC2=C1N=CN2[C@@H]1O[C@H](COP(=O)([O-])[O-])[C@@H](O)[C@H]1O
- Malonyl-acyl-carrierprotein- (MNXM731940; seedM:cpd11492)
- ATP (MNXM3; chebi:30616), C10H12N5O13P3, charge -4, SMILES NC1=NC=NC2=C1N=CN2[C@@H]1O[C@H](COP(=O)([O-])OP(=O)([O-])OP(=O)([O-])[O-])[C@@H](O)[C@H]1O
- malonate (MNXM730881; chebi:15792), C3H2O4, charge -2, SMILES O=C([O-])CC(=O)[O-]
- ACP (MNXM740696; seedM:cpd11493)

The same reaction in each source database:
- ModelSEED: ATP + Malonate + ACP = PPi + AMP + Malonyl-acyl-carrierprotein-

Names: RXN-12360.c
EC numbers: 6.2.1.-
Source identifiers: ModelSEED rxn22819
MetaNetX MNXR176377
